Ppp1r13b: innate immunity interactions
Curated in InnateDB. Organism: Mus musculus.

- Ppp1r13b interacts with Tal1 (physical association; Ppp1r13b dna). chromatin immunoprecipitation assay, hematopoietic progenitor cell, hematopoietic cell line, PMID 19346495
- Stat4 interacts with Ppp1r13b (transcriptional regulation; Ppp1r13b dna). chromatin immunoprecipitation array, CD4-positive helper T cell, PMID 19710469